icosapentaenoate biosynthesis I (lower eukaryotes)

Organisms with evidence: Physcomitrium patens
Source: PlantCyc 17.0

Identifier: PWY-6958
Pathway class: Icosapentaenoate Biosynthesis
Linked pathways: α-linolenate -> α-linolenate biosynthesis I (plants and red algae); a [glycerolipid]-linoleate -> linoleate biosynthesis I (plants)
Expected taxonomic range: Chlorophyta; Bryophyta
References: PMID 16728405

Summary:
Polyunsaturated very long chain fatty acids (fatty acids of at least 22 carbons, see very long chain fatty acid biosynthesis I) accumulate in many algae, mosses and ferns. They are found in all major glycerol lipids of these organisms and represent major constituents of membranes, although their function is not clear. These compounds are not commonly found in higher plants, which typically produce saturated and mono-unsaturatedare very long chain fatty acids as common constituents of the plant cuticle. Polyunsaturated very long chain fatty acids are also found in mammals. For example, in humans arachidonate (20:4Δ5,8,11,14) and eicosapentaenoate (20:5Δ5,8,11,14,17) are precursors of the regulatory molecules eicosanoids, which are involved in many cellular functions including vascular permeability, inflammation, regulation of immune system, blood clotting, neurotransmission and cholesterol metabolism. The biosynthesis of arachidonate and eicosapentaenoate in the moss Physcomitrella patens starts with linoleate (18:2Δ9,12) and α-linolenate(18:3Δ9,12,15), respectively, and involves sequential Δ6 desaturation, Δ6 elongation, and a Δ5 desaturation. The Δ5 and Δ6 desaturases introduce the new double bonds between the first double bond and the carboxyl end of the fatty acid, in a mechanism known as carboxyl-directed desaturation. It differs from methyl-directed desaturation, where the introduction of double bonds is directed by the methyl end of the fatty acid.

Reactions in order:
1. a [glycerolipid]-α-linolenate + dioxygen + 2 ferrocytochrome b5 + 2 H+ => a [glycerolipid]-stearidonate + 2 ferricytochrome b5 + 2 H2O (EC 1.14.19.47; RXN-8347)
   enzyme: fatty acid Δ6-desaturase [Ceratodon purpureus], encoded by Des6; evidence: PMID 10848999. Note: CpDes6 is a fatty acid Δ6-desaturase that introduces a Δ6-double bond into Δ9-unsaturated fatty acid substrates. When expressed and analyzed in transgenic yeast cells, linoleic acid (18:2) was shown to be the best substrate of CpDes6.
   enzyme: α-linolenate desaturase [Physcomitrium patens], encoded by des6; evidence: PMID 9744093. Note: Experiments with either the Physcomitrella patens knock-out mutants or the yeast ectopic expression lines indicated that the P. patens Δ6-acyl-lipid desaturase converts linoleate and α-linolenate fatty acids to γ-linolenate and stearidonate fatty acids, respectively.
   enzyme: fatty acid Δ6-desaturase [Ceratodon purpureus], encoded by Acet6; evidence: PMID 10848999. Note: CpAcet6 is a bifunctional enzyme that has both fatty acid Δ6-desaturase and fatty acid Δ6-acetylenase activities. The desaturase activity was shown, in transgenic yeast cells, to introduce a Δ6-double bond into Δ9-unsaturated fatty acid substrates. The acetylenase activity further converted the Δ6-double bond to a triple bond. γ-linolenic acid was the preferred substrate.
2. a [glycerolipid]-stearidonate + coenzyme A => stearidonoyl-CoA + a glycerolipid (EC 2.3.1.23; RXN-16041)
   no enzyme is linked to this step in the database
3. malonyl-CoA + stearidonoyl-CoA + H+ => (8Z,11Z,14Z,17Z)-3-oxoicosatetraenoyl-CoA + coenzyme A + CO2 (EC 2.3.1; RXN-16019)
   no enzyme is linked to this step in the database
4. (8Z,11Z,14Z,17Z)-3-oxoicosatetraenoyl-CoA + NAD(P)H + H+ => (3R,8Z,11Z,14Z,17Z)-3-hydroxyicosatetraenoyl-CoA + NAD(P)+ (EC 1.1.1.330; RXN-16020)
   no enzyme is linked to this step in the database
5. (3R,8Z,11Z,14Z,17Z)-3-hydroxyicosatetraenoyl-CoA => (2E,8Z,11Z,14Z,17Z)-icosapentaenoyl-CoA + H2O (EC 4.2.1.134; RXN-16021)
   no enzyme is linked to this step in the database
6. (2E,8Z,11Z,14Z,17Z)-icosapentaenoyl-CoA + a reduced two electron carrier => (8Z,11Z,14Z,17Z)-icosatetraenoyl-CoA + an oxidized electron carrier (EC 1.3.1.93; RXN-16022)
   no enzyme is linked to this step in the database
7. (8Z,11Z,14Z,17Z)-icosatetraenoyl-CoA + a glycerolipid => a [glycerolipid]-(8Z,11Z,14Z,17Z)-icosatetraenoate + coenzyme A (EC 2.3.1.23; RXN-16042)
   no enzyme is linked to this step in the database
8. a [glycerolipid]-(8Z,11Z,14Z,17Z)-icosatetraenoate + dioxygen + 2 ferrocytochrome b5 + 2 H+ => a [glycerolipid]-(5Z,8Z,11Z,14Z,17Z)-icosapentaenoate + 2 H2O + 2 ferricytochrome b5 (EC 1.14.19.30; RXN-8350)
   enzyme: icosatetraenoyl-lipid 5-desaturase [Chlamydomonas reinhardtii], encoded by Cre10.g453600; evidence: PMID 16267098. Note: The Chlamydomonas Δ5 desaturase contains a cytochrome b5 domain at the N-terminal. Expressing the cDNA in yeast followed by feeding potential substrate fatty acids and subsequently examining the lipid profile indicated that it is a Δ5 desaturase. It acted specifically on 18:2Δ9,12 and 18:3Δ9,12,15 fatty acids, and had a preference for acyl chains of phosphatidylcholine in the transgenic yeast. Surprisingly, the heterologously expressed Chlamydomonas cDNA also had Δ7 desaturase activity, although the activity was 5-10 fold lower than its Δ5 desaturase activity.
   enzyme: eicosatetraenoate Δ5 desaturase [Physcomitrium patens], encoded by PPDES5

Genes (5): Des6, des6, Acet6, Cre10.g453600, PPDES5
